MNXR160527: Phosphatidyl ethanolamine phospholipaseC(C18:2,C18:2)

Reaction: Diacylglycerol(plasmodium,C18:2,C18:2) (MNXM1092781) + phosphoethanolamine (MNXM187) = Phosphatidyl ethanolamine(plasmodium,C18:2,C18:2) (MNXM1093927) + H2O (WATER)
Not balanced or not checked.
Compounds:
- Diacylglycerol(plasmodium,C18:2,C18:2) (MNXM1092781; biggM:dag_pf_18_2_18_2)
- phosphoethanolamine (MNXM187; chebi:58190), C2H7NO4P, charge -1, SMILES [NH3+]CCOP(=O)([O-])[O-]
- Phosphatidyl ethanolamine(plasmodium,C18:2,C18:2) (MNXM1093927; biggM:pe_pf_18_2_18_2)
- H2O (WATER; mnx:WATER), H2O, charge 0, SMILES [H]O[H]

The same reaction in each source database:
- BiGG PEPLC_18_2_18_2 (Phosphatidyl ethanolamine phospholipaseC(C18:2,C18:2)): H+ + Ethanolamine phosphate C2H7NO4P + Diacylglycerol(plasmodium,C18:2,C18:2) = H2O H2O + Phosphatidyl ethanolamine(plasmodium,C18:2,C18:2)
